Regulon: CmbR regulon
Species: Streptococcus suis 05ZYH33
Database: RegPrecise 3
Biological process: Cysteine metabolism
Effector: O-acetyl-L-serine
Regulator family: LysR
Regulator locus tag: SSU05_0784
Regulog: CmbR - Streptococcaceae
Regulator type: Transcription factor
Regulation mode: repressor (activator)
Size: 6 genes in 4 operons
Method: comparative genomics reconstruction; positions are relative to the first gene's start codon

Regulated operons:
- metE-metF. Site: TTCATAGATAAAATCTATACC at -237 (score 4.3). Genes: metE (SSU05_1774): 5-methyltetrahydropteroyltriglutamate--homocysteine methyltransferase (EC 2.1.1.14); metF (SSU05_1775): 5,10-methylenetetrahydrofolate reductase (EC 1.5.1.20).
- metB-metC. Site: GTTATAAAGAAAAACTATAAC at -120 (score 5.1). Genes: metB (SSU05_1562): Cystathionine gamma-synthase (EC 2.5.1.48); metC (SSU05_1561): L-cysteine desulfhydrase.
- yvdE. Site: CTGATAGTTATTTTTTATCAA at -95 (score 5.3). Genes: yvdE (SSU05_1773): Predicted glutamine amidotransferase, class I.
- metA. Site: GTTATAGCCAAAACTTATAAC at -46 (score 4.7). Genes: metA (SSU05_1306): Homoserine O-succinyltransferase (EC 2.3.1.46).
